Immune Escape Mechanism and Vaccine Research Progress of African Swine Fever Virus
Immune Escape Mechanism and Vaccine Research Progress of African Swine Fever Virus. Zhaoyang Wang, et al. Vaccines (Basel). 2022 Mar;10(3):344. PMC8949402, F2

ASFV genes regulate innate immune signaling pathway.

Candidate Homo sapiens genes, from OCR of the figure and alias matching: JAK2, TLR3, CGAS
